CellML model: Model Status

Publication: PMID 11093832

Made in COR. Model a runs in OpenCell to recreate results from published paper but model b does not reproduce results. CellML files are based on equations 1-3 (a) and 1 and 4-8 (b).
ABSTRACT: Cytosolic calcium plays a crucial role as a second messenger in cellular signalling. Various cell types, including hepatocytes, display Ca(2+)oscillations when stimulated by an extracellular signal. However, the biological relevance of this temporal organization remains unclear. In this paper, we investigate theoretically the effect of Ca(2+)oscillations on a particular example of cell regulation: the phosphorylation-dephosphorylation cycle controlling the activation of glycogen phosphorylase in hepatocytes. By modelling periodic sinusoidal variations in the intracellular Ca(2+)concentration, we show that Ca(2+)oscillations reduce the threshold for the activation of the enzyme. Furthermore, as the activation of a given enzyme depends on the kinetics of its phosphorylation-dephosphorylation cycle, specificity can be encoded by the oscillation frequency. Finally, using a model for signal-induced Ca(2+)oscillations based on Ca(2+)-induced Ca(2+)release, we show that realistic Ca(2+)oscillations can potentiate the response to a hormonal stimulation. These results indicate that Ca(2+)oscillations in hepatocytes could contribute to increase the efficiency and specificity of cellular signalling, as shown experimentally for gene expression in lymphocytes (Dolmetsch et al., 1998).
The complete original paper reference is cited below:
Activation of the Liver Glycogen Phosphorylase by Ca2+ Oscillations: a Theoretical Study, David Gall et al, 2009, Activation of the Liver Glycogen Phosphorylase by Ca2+ Oscillations: a Theoretical Study , 207, 445-454. PubMed ID: 11093832

Component Pha
  values: Pha = 0.098, V_M2 = 0.6 per minute, alpha = 9, Glc = 10000 micromolar, K_2 = 0.2, K_a1 = 10000 micromolar, K_a2 = 10000 micromolar
  d(Pha)/dtime = V_1 * (1 - Pha) / (K_1 + 1 - Pha) - V_M2 * (1 + alpha * Glc / (K_a1 + Glc)) * Pha / (K_2 / (1 + Glc / K_a2) + Pha)
Component V_1
  values: V_M1 = 1.5 per minute, gamma = 9, K_a5 = 0.5 micromolar
  V_1 = V_M1 * (1 + gamma * Z^4 / (K_a5^4 + Z^4))
Component K_1
  values: K_11 = 0.1, K_a6 = 0.5 micromolar
  K_1 = K_11 / (1 + Z^4 / K_a6^4)
Component Z
  values: Z = 0.000179, k_f = 0.7 per minute, k = 10 per minute
  d(Z)/dtime = V_in - V_2i + V_3i + k_f * Y - k * Z
Component Y
  values: Y = 0.00122, k_f = 0.7 per minute
  d(Y)/dtime = V_2i - V_3i - k_f * Y
Component V_in
  values: v_0 = 1 micromolar per minute, v_1 = 5.7 micromolar per minute, beta = 0.3
  V_in = v_0 + v_1 * beta
Component V_2i
  values: v_M2i = 30 micromolar per minute, n = 2, K_2i = 0.5 micromolar
  V_2i = v_M2i * Z^n / (K_2i^n + Z^n)
Component V_3i
  values: v_M3i = 325 micromolar per minute, p = 4, m = 4, K_Ri = 1.7 micromolar, K_Ai = 0.46 micromolar
  V_3i = v_M3i * (Y^m / K_Ri^m + Y^n) * Z^p / (K_Ai^p + Z^p)